MNXR131318: carboxylesterase

Reaction: 3'-L-Valyl-gemcitabine (MNXM166063) + H2O (WATER) = gemcitabine (MNXM18032) + L-valine (MNXM199)
Not balanced or not checked.
Compounds:
- 3'-L-Valyl-gemcitabine (MNXM166063; sabiorkM:27718)
- H2O (WATER; mnx:WATER), H2O, charge 0, SMILES [H]O[H]
- gemcitabine (MNXM18032; chebi:175901), C9H11F2N3O4, charge 0, SMILES NC1=NC(=O)N([C@@H]2O[C@H](CO)[C@@H](O)C2(F)F)C=C1
- L-valine (MNXM199; chebi:57762), C5H11NO2, charge 0, SMILES CC(C)[C@H]([NH3+])C(=O)[O-]
EC numbers: 3.1.1.1 (carboxylesterase)

The same reaction in each source database:
- SABIO-RK 12428: H2O + 3'-L-Valyl-gemcitabine = L-Valine + Gemcitabine
